# hsa-miR-608

Organism: Mus musculus
Source: miRTarBase
Content: experimentally tested microRNA to target interactions; genes are those of the organism named

Weak evidence from HITS-CLIP聽, PMID 24038734 (1):
Plcg2
